5-Formyl-2-furoate + H2O <=> 5-(Dihydroxymethyl)furan-2-carboxylate
KEGG reaction R10856

## Equation
5-Formyl-2-furoate + H2O <=> 5-(Dihydroxymethyl)furan-2-carboxylate

## Compounds
H2O (C00001, H2O)
5-Formyl-2-furoate (C20449, C6H4O4)
5-(Dihydroxymethyl)furan-2-carboxylate (C20901, C6H6O5)

## Substrate-product pairs
5-Formyl-2-furoate / 5-(Dihydroxymethyl)furan-2-carboxylate (RC03289)

## Enzymes
5-(hydroxymethyl)furfural oxidase (EC 1.1.3.47)

## Comment
spontaneous
a part of multi-step reaction (see R10858, R10853+R10854+R10855+R10856+R10857)

## Cross-references
RHEA: 43519
